MNXR184557: 5'-(N(7)-methylguanosine 5'-triphospho)-[mRNA] hydrolase

Reaction: m7G5-pppR-mRNAs (MNXM1104796) + H2O (WATER) = 2 H(+) (MNXM1) + N(7)-methyl-GDP (MNXM3884) + 5-P-purine-mRNAs (MNXM744207)
Mass and charge balanced.
Compounds:
- m7G5-pppR-mRNAs (MNXM1104796; seedM:cpd28511), C16H22N5O20P4*2, charge -3, SMILES [*]OP(=O)([O-])O[C@H]1[C@@H](O)[C@H]([*])O[C@@H]1COP(=O)([O-])OP(=O)([O-])OP(=O)([O-])OC[C@H]1O[C@@H]([N+]2=CN(C)C3=C2N=C(N)NC3=O)[C@H](O)[C@@H]1O
- H2O (WATER; mnx:WATER), H2O, charge 0, SMILES [H]O[H]
- H(+) (MNXM1; mnx:PROTON), H, charge 1, SMILES [H+]
- N(7)-methyl-GDP (MNXM3884; chebi:63714), C11H15N5O11P2, charge -2, SMILES C[N+]1=CN([C@@H]2O[C@H](COP(=O)([O-])OP(=O)([O-])[O-])[C@@H](O)[C@H]2O)C2=C1C(=O)NC(N)=N2
- 5-P-purine-mRNAs (MNXM744207; seedM:cpd36296), C5H7O10P2*2, charge -3, SMILES [*]OP(=O)([O-])O[C@H]1[C@@H](O)[C@H]([*])O[C@@H]1COP(=O)([O-])[O-]
EC numbers: 3.6.1.62 (5'-(N(7)-methylguanosine 5'-triphospho)-[mRNA] hydrolase)

The same reaction in each source database:
- ModelSEED rxn42345: H2O + m7G5-pppR-mRNAs = H+ + 7-Methylguanosine 5'-diphosphate + 5-P-purine-mRNAs
